Organism: Homo sapiens
Source: DisGeNet, disease

Members (31):
1. BIRC5, BMP6, CARD11, CCR4, CCR7, CD28, CSNK1A1, CSNK2A1, CSNK2B, CTLA4, FOXP3, FYN, GATA3, GPR183, HNRNPA2B1, ICOS, IFNA13, IFNA2, IFNG, IKZF2, IL10, IL2, IL4, IRF4, PLCG1, PRKCB, STAT3, TERF2, TLX1, TP73, VAV1

Category: Adult T-Cell Lymphoma/Leukemia